RHEA:57264: N(2)-(1-hydroxy-2-oxoethyl)-GDP + H2O = glycolate + GDP + H(+)

Participants:
- N(2)-(1-hydroxy-2-oxoethyl)-GDP [N2-(1-hydroxy-2-oxoethyl)-GDP]: CHEBI:141574; formula C12H14N5O13P2, charge -3; SMILES O=CC(O)Nc1nc2c(ncn2[C@@H]2O[C@H](COP(=O)([O-])OP(=O)([O-])[O-])[C@@H](O)[C@H]2O)c(=O)[nH]1
- H2O [water]: CHEBI:15377; formula H2O, charge 0; SMILES O
- glycolate: CHEBI:29805; formula C2H3O3, charge -1; SMILES O=C([O-])CO
- GDP [GDP(3−)]: CHEBI:58189; formula C10H12N5O11P2, charge -3; SMILES Nc1nc2c(ncn2[C@@H]2O[C@H](COP(=O)([O-])OP(=O)([O-])[O-])[C@@H](O)[C@H]2O)c(=O)[nH]1
- H(+) [hydron]: CHEBI:15378; formula H, charge 1; SMILES [H+]
Reaction SMILES (left to right): [H]C(=O)C(O)N/C1=N/C2=C(N=CN2[C@@H]2O[C@H](COP(=O)([O-])OP(=O)([O-])[O-])[C@@H](O)[C@H]2O)C(=O)N1.[H]O[H]>>O=C([O-])CO.NC1=NC2=C(N=CN2[C@@H]2O[C@H](COP(=O)([O-])OP(=O)([O-])[O-])[C@@H](O)[C@H]2O)C(=O)N1.[H+]
Status: approved, chemically balanced.

Enzymes curated in Swiss-Prot (52 proteins, 50 organisms):
- Bos taurus (Bovine): PARK7, Parkinson disease protein 7 homolog (Q5E946; by similarity)
- Chlorocebus aethiops (Green monkey) (Cercopithecus aethiops): PARK7, Parkinson disease protein 7 homolog (Q95LI9; by similarity)
- Danio rerio (Zebrafish) (Brachydanio rerio): park7, Parkinson disease protein 7 homolog (Q5XJ36; by similarity)
- Escherichia coli (strain 55989 / EAEC): hchA, Protein/nucleic acid deglycase HchA (B7L8Y4; by sequence model)
- Escherichia coli (strain ATCC 8739 / DSM 1576 / NBRC 3972 / NCIMB 8545 / WDCM 00012 / Crooks): hchA, Protein/nucleic acid deglycase HchA (B1IZU5; by sequence model)
- Escherichia coli (strain K12 / DH10B): hchA, Protein/nucleic acid deglycase HchA (B1X6B7; by sequence model)
- Escherichia coli (strain K12 / MC4100 / BW2952): hchA, Protein/nucleic acid deglycase HchA (C4ZQN7; by sequence model)
- Escherichia coli (strain K12): hchA, Protein/nucleic acid deglycase 1 (P31658; curator inference; PMID:28596309); yhbO, Protein/nucleic acid deglycase 2 (P45470; curator inference; PMID:28596309); yajL, Protein/nucleic acid deglycase 3 (Q46948; curator inference; PMID:28596309)
- Escherichia coli (strain SE11): hchA, Protein/nucleic acid deglycase HchA (B6I112; by sequence model)
- Escherichia coli (strain SMS-3-5 / SECEC): hchA, Protein/nucleic acid deglycase HchA (B1LQP2; by sequence model)
- Escherichia coli (strain UTI89 / UPEC): hchA, Protein/nucleic acid deglycase HchA (Q1RAH5; by sequence model)
- Escherichia coli O139:H28 (strain E24377A / ETEC): hchA, Protein/nucleic acid deglycase HchA (A7ZN88; by sequence model)
- Escherichia coli O157:H7: hchA, Protein/nucleic acid deglycase HchA (Q8XB78; by sequence model)
- Escherichia coli O157:H7 (strain EC4115 / EHEC): hchA, Protein/nucleic acid deglycase HchA (B5YSJ3; by sequence model)
- Escherichia coli O17:K52:H18 (strain UMN026 / ExPEC): hchA, Protein/nucleic acid deglycase HchA (B7NBV8; by sequence model)
- Escherichia coli O1:K1 / APEC: hchA, Protein/nucleic acid deglycase HchA (A1ACB2; by sequence model)
- Escherichia coli O45:K1 (strain S88 / ExPEC): hchA, Protein/nucleic acid deglycase HchA (B7MCM0; by sequence model)
- Escherichia coli O6:H1 (strain CFT073 / ATCC 700928 / UPEC): hchA, Protein/nucleic acid deglycase HchA (P59331; by sequence model)
- Escherichia coli O6:K15:H31 (strain 536 / UPEC): hchA, Protein/nucleic acid deglycase HchA (Q0TGM8; by sequence model)
- Escherichia coli O7:K1 (strain IAI39 / ExPEC): hchA, Protein/nucleic acid deglycase HchA (B7NRB5; by sequence model)
- Escherichia coli O8 (strain IAI1): hchA, Protein/nucleic acid deglycase HchA (B7M3A5; by sequence model)
- Escherichia coli O81 (strain ED1a): hchA, Protein/nucleic acid deglycase HchA (B7MWF3; by sequence model)
- Escherichia coli O9:H4 (strain HS): hchA, Protein/nucleic acid deglycase HchA (A8A1G6; by sequence model)
- Gallus gallus (Chicken): PARK7, Protein/nucleic acid deglycase DJ-1 (Q8UW59; by similarity)
- Homo sapiens (Human): PARK7, Parkinson disease protein 7 (Q99497; curator inference; PMID:28596309)
- Mesocricetus auratus (Golden hamster): PARK7, Parkinson disease protein 7 homolog (Q7TQ35; by similarity)
- Mus musculus (Mouse): Park7, Parkinson disease protein 7 homolog (Q99LX0; by similarity)
- Pseudomonas aeruginosa (strain ATCC 15692 / DSM 22644 / CIP 104116 / JCM 14847 / LMG 12228 / 1C / PRS 101 / PAO1): hchA, Protein/nucleic acid deglycase HchA (Q9I4K0; by sequence model)
- Pseudomonas aeruginosa (strain LESB58): hchA, Protein/nucleic acid deglycase HchA (B7UX51; by sequence model)
- Pseudomonas aeruginosa (strain UCBPP-PA14): hchA, Protein/nucleic acid deglycase HchA (Q02IV5; by sequence model)
- Rattus norvegicus (Rat): Park7, Parkinson disease protein 7 homolog (O88767; by similarity)
- Salmonella typhimurium (strain LT2 / SGSC1412 / ATCC 700720): yajL, Protein/nucleic acid deglycase YajL (P55880; by similarity)
- Shigella boydii serotype 18 (strain CDC 3083-94 / BS512): hchA, Protein/nucleic acid deglycase HchA (B2TWL8; by sequence model)
- Shigella flexneri: hchA, Protein/nucleic acid deglycase HchA (P59332; by sequence model)
- Shigella flexneri serotype 5b (strain 8401): hchA, Protein/nucleic acid deglycase HchA (Q0T3G3; by sequence model)
- Shigella sonnei (strain Ss046): hchA, Protein/nucleic acid deglycase HchA (Q3Z0M5; by sequence model)
- Staphylococcus aureus (strain COL): hchA, Protein/nucleic acid deglycase HchA (Q5HIC4; by sequence model)
- Staphylococcus aureus (strain JH1): hchA, Protein/nucleic acid deglycase HchA (A6TZ28; by sequence model)
- Staphylococcus aureus (strain JH9): hchA, Protein/nucleic acid deglycase HchA (A5IQA5; by sequence model)
- Staphylococcus aureus (strain MRSA252): hchA, Protein/nucleic acid deglycase HchA (Q6GJB7; by sequence model)
- Staphylococcus aureus (strain MSSA476): hchA, Protein/nucleic acid deglycase HchA (Q6GBT6; by sequence model)
- Staphylococcus aureus (strain MW2): hchA, Protein/nucleic acid deglycase HchA (Q8NXY2; by sequence model)
- Staphylococcus aureus (strain Mu3 / ATCC 700698): hchA, Protein/nucleic acid deglycase HchA (A7WYY0; by sequence model)
- Staphylococcus aureus (strain Mu50 / ATCC 700699): hchA, Protein/nucleic acid deglycase HchA (P64312; by sequence model)
- Staphylococcus aureus (strain N315): hchA, Protein/nucleic acid deglycase HchA (P64313; by sequence model)
- Staphylococcus aureus (strain NCTC 8325 / PS 47): hchA, Protein/nucleic acid deglycase HchA (Q2G0M7; by sequence model)
- Staphylococcus aureus (strain Newman): hchA, Protein/nucleic acid deglycase HchA (A6QEK3; by sequence model)
- Staphylococcus aureus (strain USA300 / TCH1516): hchA, Protein/nucleic acid deglycase HchA (A8YZP8; by sequence model)
- Staphylococcus aureus (strain USA300): hchA, Protein/nucleic acid deglycase HchA (Q2FJ89; by sequence model)
- Staphylococcus aureus (strain bovine RF122 / ET3-1): hchA, Protein/nucleic acid deglycase HchA (Q2YSB0; by sequence model)

Literature: PMID:23334546, PMID:28596309
